Protoheme biosynthesis in Salmonella arizonae (strain ATCC BAA-731 / CDC346-86 / RSK2980)

Class: Porphyrin-containing compound metabolism

Sub-pathway: protoheme from protoporphyrin-IX
Step 1 of 1: Ferrochelatase, gene hemH (SARI_02445), UniProt A9MLY4, EC 4.98.1.1
  heme b + 2 H(+) = protoporphyrin IX + Fe(2+) [RHEA:22584]
  Location: Cytoplasm
  Function: Catalyzes the ferrous insertion into protoporphyrin IX.
  Evidence for the pathway: by sequence model
